Reaction: 3 reduced [NADPH--hemoprotein reductase] + ent-kaur-16-en-19-oate + 3 O2 = 3 oxidized [NADPH--hemoprotein reductase] + gibberellin A12 + 4 H2O
Not balanced or not checked.
Compounds:
- reduced [NADPH--hemoprotein reductase] (MNXM1090405; rheaG:11964)
- ent-kaur-16-en-19-oate (MNXM728350; chebi:57297), C20H29O2, charge -1, SMILES C=C1C[C@@]23CC[C@H]4[C@@](C)(CCC[C@@]4(C)C(=O)[O-])[C@@H]2CC[C@@H]1C3
- O2 (MNXM735438; chebi:15379), O2, charge 0, SMILES O=O
- oxidized [NADPH--hemoprotein reductase] (MNXM1090406; rheaG:11965)
- gibberellin A12 (MNXM496901; chebi:58627), C20H26O4, charge -2, SMILES C=C1C[C@]23C[C@H]1CC[C@H]2[C@]1(C)CCC[C@@](C)(C(=O)[O-])[C@H]1[C@@H]3C(=O)[O-]
- H2O (WATER; mnx:WATER), H2O, charge 0, SMILES [H]O[H]

The same reaction in each source database:
- Rhea: ent-kaur-16-en-19-oate + 3 reduced [NADPH--hemoprotein reductase] + 3 O2 = gibberellin A12 + 3 oxidized [NADPH--hemoprotein reductase] + 4 H2O + 4 H(+)

Names: ent-kaurenoic acid monooxygenase
EC numbers: 1.14.14.107 (ent-kaurenoic acid monooxygenase)
Source identifiers: Rhea 33219
MetaNetX MNXR166843
